Caption: Reactions are numbered according to the key. For the sake of brevity we refer to the reactions by their number instead of their name throughout this paper. The stoichiometry of each reaction is 1 to 1, except for reaction 1 where Glc + 2ADP + 2NAD+ → 2Pyr + 2ATP + 2NADH and reaction 8 where 2Pyr ⇌ Aclac. Intermediates are abbreviated as follows: Ac: acetate; Acal: acetaldehyde; Acet: acetoin; Aclac: acetolactate; Acp: acetyl phosphate; Glc: glucose; Lac: lactate; But: 2,3-butanediol; Pyr: pyruvate; EtOH: ethanol; ϕA: ATP/ADP; ϕC: acetyl-CoA/CoA; ϕN: NADH/NAD+.
Paper: Delving deeper: Relating the behaviour of a metabolic system to the properties of its components using symbolic metabolic control analysis. Carl D. Christensen, et al. PLoS One. 2018;13(11):e0207983. PMC6261606, F2
Pathway figure: Delving deeper: Relating the behaviour of a metabolic system to the properties of its components using symbolic metabolic control analysis
